mvp (ZFIN:ZDB-GENE-030826-33)
Organism: Danio rerio
Type: Gene Ontology causal activity model

Annotated activities:
- mvp acts causally upstream of or within eye development [mutant phenotype: PMID 22566537]
- mvp acts causally upstream of or within brain development [mutant phenotype: PMID 22566537]
- mvp acts causally upstream of or within neuron projection regeneration [mutant phenotype: PMID 23106570]